Organism: Homo sapiens
Modification: phosphorylation

Substrates and sites (the sources may list a subunit or partner of the modifying enzyme):
1. [this protein]: Tyr72 [PhosphoSite, phosphoELM]; Tyr83 [PhosphoSite, phosphoELM]
2. PRKCB: Thr500 [HPRD, PhosphoSite, SIGNOR, phosphoELM; PMID 17227757]

Enzyme: BLVRA
Protein name: Biliverdin reductase A